# Ethanol
KEGG compound C00469
Also called: Ethyl alcohol; Methylcarbinol

[Properties]
- Formula: C2H6O
- Exact mass: 46.0419
- Mol weight: 46.07

[Reactions]
- Ethanol + NADP+ <=> Acetaldehyde + NADPH + H+ (R00746, EC 1.1.1.2, 1.1.1.71)
- Ethanol + NAD+ <=> Acetaldehyde + NADH + H+ (R00754, EC 1.1.1.1, 1.1.1.71)
- Urethane + H2O <=> Ethanol + CO2 + Ammonia (R02359, EC 3.5.1.75)
- Long-chain-fatty-acyl ethyl ester + H2O <=> Long-chain fatty acid + Ethanol (R02682, EC 3.1.1.67)
- trans-Cinnamoyl beta-D-glucoside + Ethanol <=> Ethyl cinnamate + D-Glucose (R04410, EC 2.3.1.152)
- Ethanol + 2 Ferricytochrome c <=> 2 Ferrocytochrome c + Acetaldehyde + 2 H+ (R05198, EC 1.1.2.8)
- Ethanol + 2 Ferricytochrome cL <=> Acetaldehyde + 2 Ferrocytochrome cL + 2 H+ (R09127, EC 1.1.2.7)
- Ethanol + Ubiquinone <=> Acetaldehyde + Ubiquinol (R09479, EC 1.1.5.5)
- Ethanol + N,N-Dimethyl-4-nitrosoaniline <=> Acetaldehyde + 4-(Hydroxylamino)-N,N-dimethylaniline (R09552, EC 1.1.99.36)
- Acetyl-CoA + Ethanol <=> CoA + Ethyl acetate (R11957, EC 2.3.1.268)
- Ethyl acetate + H2O <=> Acetate + Ethanol (R12515, EC 3.1.1.113)

[Pathways]
- Glycolysis / Gluconeogenesis (map00010)
- Pyruvate metabolism (map00620)
- Metabolic pathways (map01100)
- Biosynthesis of secondary metabolites (map01110)
- Microbial metabolism in diverse environments (map01120)
- Inflammatory mediator regulation of TRP channels (map04750)
- Alcoholic liver disease (map04936)
- Alcoholism (map05034)
- Chemical carcinogenesis - reactive oxygen species (map05208)

[Networks]
- CYP-mediated ROS formation (cancer) (nt06251)

[Comment]
- Same as: D00068 D02798 D04855 D06542

[Cross-references]
- CAS: 64-17-5
- PubChem: 3752
- ChEBI: 16236
- KNApSAcK: C00019560
- PDB-CCD: EOH[PDBj]
- J-GLOBAL: J1.930E
